Defective SLC16A1 causes symptomatic deficiency in lactate transport (SDLT)

Organism: Homo sapiens
Source: Reactome R-HSA-5619070

Four members of the SLC16A gene family encode classical monocarboxylate transporters MCT1-4. Widely expressed, they all function as proton-dependent transporters of monocarboxylic acids such as lactate and pyruvate and ketone bodies such as acetacetate and beta-hydroxybutyrate. These processes are crucial in the regulation of energy metabolism and acid-base homeostasis.
SLC16A1 encodes MCT1, a ubiquitiously expressed protein. Heterozygous defects in SLC16A1 were found in patients with symptomatic deficiency in lactate transport (SDLT aka erythrocyte lactate transporter defect; MIM:245340), resulting in an acidic intracellular environment and muscle degeneration with the release of myoglobin and creatine kinase (Merezhinskaya et al. 2000). This defect could compromise extreme performance in otherwise healthy individuals.
SLC16A1 is essential for lactate transport in muscle cells. It is also highly enriched in astrocytes and oligodendroglia, neuroglia that support, insulate and provide energy metabolites to axons. Oligodendroglia dysfunction can lead to axon degeneration in several diseases. The cause is unknown but disruption of SLC16A1 transporter produces axon damage and neuron loss in animal and cell culture models. In humans, this transporter is reduced in patients with amyotrophic lateral sclerosis (Lee et al. 2012).
In cancer cells, a common change is the upregulation of glycolysis. The anti-cancer drug candidate 3-bromopyruvate (3-BrPA) can inhibit glycolysis through its uptake into cancer cells via SLC16A1 so it is the main determinant of 3-BrPA sensitivity in these cells (Birsoy et al. 2013).
References, PMID: 10590411, 22801498, 23202129

Parent pathway: SLC transporter disorders

Steps:

(1) Defective SLC16A1 does not cotransport monocarboxylates, H+ from extracellular region to cytosol
Failed reaction: it does not take place, and no products form. Normal inputs: MCT substrates + H+
Compartment: extracellular region
Defective catalyst: SLC16A1 mutants:BSG [plasma membrane], lacking its normal monocarboxylic acid transmembrane transporter activity
Four members of the SLC16A gene family encode classical monocarboxylate transporters MCT1-4. Widely expressed, they all function as proton-dependent transporters of monocarboxylic acids such as lactate and pyruvate and ketone bodies such as acetacetate and beta-hydroxybutyrate. These processes are crucial in the regulation of energy metabolism and acid-base homeostasis.
SLC16A1 encodes MCT1, a ubiquitiously expressed protein. Defects in SLC16A1 are the cause of symptomatic deficiency in lactate transport (SDLT aka erythrocyte lactate transporter defect; MIM:245340), resulting in an acidic intracellular environment and muscle degeneration with the release of myoglobin and creatine kinase. This defect could compromise extreme performance in otherwise healthy individuals. Mutations that can cause SDLT are K204E and G472R (Merezhinskaya et al. 2000). All patients had erythrocyte lactate clearance rates that were 40-50% of normal control values. Partial loss of function cannot be readily displayed in terms of product levels in Reactome so assume a reduced product level in this case causes SDLT.
Where:
  MCT substrates = any of LACT, ACA, bHBA, Pyruvate, ASA-, ST
  LACT = (S)-lactic acid
  ACA = acetoacetic acid
  bHBA = 3-hydroxybutyrate
  ASA- = acetylsalicylate
  ST = salicylate
  SLC16A1 mutants:BSG = complex of BSG, SLC16A1 mutants
  SLC16A1 mutants = any of SLC16A1 G472R, SLC16A1 K204E
References, PMID: 10590411

Participating genes (2): BSG, SLC16A1